soyasaponin III rhamnosyltransferase
KEGG ortholog K18823
Symbol: UGT91H4
EC: 2.4.1.273

## Functional classification
* KEGG Orthology (KO) > Not Included in Pathway or Brite > Unclassified: metabolism > Enzymes with EC numbers
* Enzymes > 2. Transferases > 2.4  Glycosyltransferases > 2.4.1  Hexosyltransferases > 2.4.1.273  soyasaponin III rhamnosyltransferase

## References
* Shibuya M et al. Identification and characterization of glycosyltransferases involved in the biosynthesis of soyasaponin I in Glycine max. FEBS Lett 584:2258-64 (2010) doi:10.1016/j.febslet.2010.03.037
